MNXR116125: phospholipase D

Reaction: a phosphatidate (MNXM1107831) + 2 H(+) (MNXM1) + choline (MNXM90) = a phosphatidylcholine (MNXM726688) + H2O (WATER)
Mass and charge balanced.
EC numbers: 3.1.4.4 (phospholipase D)

The same reaction in each source database:
- MetaCyc PHOSCHOL-RXN: a phosphatidylcholine + H2O => a phosphatidate + choline + H+
